Transcription factor: ZNF202 (zinc finger protein 202)
Species: Homo sapiens
Database: OmniPath curated transcription factor targets

Targets, with the resources that list them (3):
- ABCA1 (ATP binding cassette subfamily A member 1): CollecTRI, DoRothEA, DoRothEA-A, HTRI, HTRIdb, NTNU.Curated, TRRUST; PMID 15262183, 15922656
- AMACR (alpha-methylacyl-CoA racemase): CollecTRI, DoRothEA, ExTRI, NTNU.Curated, TRRUST; PMID 19148275
- POMGNT1 (protein O-linked mannose N-acetylglucosaminyltransferase 1 (beta 1,2-)): ARACNe-GTEx, CollecTRI, DoRothEA, SIGNOR, TRRUST; PMID 22419172
